4 reactions in ModelSEED biochemistry, ordered through shared intermediates.

1. unnamed reaction (rxn41418): NADH + O2 + H+ + butane => H2O + NAD + n-Butanol. EC 1.14.13.230
2. unnamed reaction (rxn40766): n-Butanol + 2 Cytochromes-C-Oxidized <=> 2 H+ + Butanal + 2 Cytochromes-C-Reduced. EC 1.1.2.9
3. unnamed reaction (rxn47214): NADH + O2 + Butanal => H2O + NAD + Butyrate
4. unnamed reaction (rxn45444): n-Butanol + ETR-Quinones <=> Butanal + ETR-Quinols. EC 1.1.5.11

These steps belong to the MetaCyc pathway butane degradation.
Classes: Carbohydrate Degradation; Degradation/Utilization/Assimilation